A model for biosynthesis of terpenes via the cytosolic mevalonate (MVA) pathway and the plastidic 2-C-methyl erythritol 4-phosphate (MEP) pathway, indicating that a high degree of pathway crosstalk can occur
Insect-induced gene expression at the core of volatile terpene release in Medicago truncatula. Wayra G Navia-Giné, et al. Plant Signal Behav. 2009 Jul;4(7):639-641. PMC2710562, F1

A model for biosynthesis of terpenes via the cytosolic mevalonate (MVA) pathway and the plastidic 2-C-methyl erythritol 4-phosphate (MEP) pathway, indicating that a high degree of pathway crosstalk can occur. Recent data indicate that the enzyme encoded by MtEBOS functions solely in the synthesis of monoterpenes, primarily (E)-?-ocimene. The indicated enzymes are: 3-hydroxy-3-methylglutaryl CoA reductase (HMGR), 1-deoxy-D-xylulose-5-phosphate synthase (DXS), 1-deoxy-D-xylulose-5-phosphate reductoisomerase (DXR) and individual terpene synthases (TPS). The indicated precursors are: isopentenyl diphosphate (IPP), dimethyl allyl diphosphate (DMAPP), farnesyl pyrophosphate (FPP), geranyl diphosphate (GPP) and geranylgeranyl diphosphate (GGPP). The dashed arrow represents more than one step (figure adapted from Bede et al. 2006).
